Vitamin E
Canis lupus familiaris, Comparative Toxicogenomics Database, MeSH D014810

Interactions in context:
- Vitamin E inhibits the reaction [TNF protein results in increased abundance of Reactive Oxygen Species] (PMID 14973143)
